azo rubin S
Mus musculus, Comparative Toxicogenomics Database, MeSH C006671

Azo rubin S results in increased expression of mRNA:
- Bcl2l1, Parp1 (PMID 30847145)
- Mapk8 (PMID 28229641)

Azo rubin S results in increased expression of protein:
- Gpt (PMID 30847145)

Azo rubin S results in decreased expression of mRNA:
- Trp53 (PMID 30847145)

Effects on cell and tissue processes:
- azo rubin S affects hemoglobin metabolic process, in Blood (PMID 30847145)
